Organism: Salmonella typhimurium (strain LT2 / SGSC1412 / ATCC 700720)

Member: S-adenosylmethionine:tRNA ribosyltransferase-isomerase, gene queA (STM0404), UniProt Q8ZRD9, EC 2.4.99.17
  7-aminomethyl-7-carbaguanosine(34) in tRNA + S-adenosyl-L-methionine = epoxyqueuosine(34) in tRNA + adenine + L-methionine + 2 H(+) [RHEA:32155]
  Location: Cytoplasm
  Evidence for the pathway: by sequence model
Member: NADPH-dependent 7-cyano-7-deazaguanine reductase, gene queF (STM2968), UniProt Q8ZMD3, EC 1.7.1.13
  7-aminomethyl-7-carbaguanine + 2 NADP(+) = 7-cyano-7-carbaguanine + 2 NADPH + 3 H(+) [RHEA:13409]
  Location: Cytoplasm
  Evidence for the pathway: by sequence model
Member: Epoxyqueuosine reductase, gene queG (STM4355), UniProt Q8ZKA8, EC 1.17.99.6
  epoxyqueuosine(34) in tRNA + AH2 = queuosine(34) in tRNA + A + H2O [RHEA:32159]
  Cofactors: cob(II)alamin, [4Fe-4S] cluster
  Location: Cytoplasm
  Function: Catalyzes the conversion of epoxyqueuosine (oQ) to queuosine (Q), which is a hypermodified base found in the wobble positions of tRNA(Asp), tRNA(Asn), tRNA(His) and tRNA(Tyr).
  Evidence for the pathway: by sequence model
Member: Queuine tRNA-ribosyltransferase, gene tgt (STM0405), UniProt Q8ZRD8, EC 2.4.2.29
  7-aminomethyl-7-carbaguanine + guanosine(34) in tRNA = 7-aminomethyl-7-carbaguanosine(34) in tRNA + guanine [RHEA:24104]
  Cofactors: Zn(2+)
  Function: Catalyzes the base-exchange of a guanine (G) residue with the queuine precursor 7-aminomethyl-7-deazaguanine (PreQ1) at position 34 (anticodon wobble position) in tRNAs with GU(N) anticodons (tRNA-Asp, -Asn, -His and -Tyr). Catalysis occurs through a double-displacement mechanism. The nucleophile active site attacks the C1' of nucleotide 34 to detach the guanine base from the RNA, forming a covalent enzyme-RNA intermediate. The proton acceptor active site deprotonates the incoming PreQ1, allowing a nucleophilic attack on the C1' of the ribose to form the product. After dissociation, two additional enzymatic reactions on the tRNA convert PreQ1 to queuine (Q), resulting in the hypermodified nucleoside queuosine (7-(((4,5-cis-dihydroxy-2-cyclopenten-1-yl)amino)methyl)-7-deazaguanosine).
  Evidence for the pathway: by sequence model

Pathway: tRNA-queuosine biosynthesis (trna modification) in Salmonella typhimurium (strain LT2 / SGSC1412 / ATCC 700720).
